Ercc8 (MGI:MGI:1919241)
Organism: Mus musculus
Type: Gene Ontology causal activity model

Annotated activities:
- Ercc8 acts causally upstream of or within response to X-ray [mutant phenotype: PMID 17145777]
- Ercc8 acts causally upstream of or within transcription-coupled nucleotide-excision repair [sequence orthology: GO_REF:0000008]
- Ercc8 acts causally upstream of or within response to UV [mutant phenotype: PMID 15340056]
Other statements:
- Ercc8 (located in nuclear matrix) [sequence orthology: GO_REF:0000008]
- Ercc8 (located in nucleus) [sequence orthology: GO_REF:0000008]
- Ercc8 (part of nucleotide-excision repair complex) [sequence orthology: GO_REF:0000008]